Caption: PKM2 is a less active isoform of the terminal glycolytic enzyme pyruvate kinase. It is also uniquely inhibited downstream of tyrosine kinase signaling. The decreased enzymatic activity of PKM2 in the cytoplasm promotes the accumulation of upstream glycolytic intermediates and their shunting into anabolic pathways. These pathways include the serine synthetic pathway that contributes to nucleotide and amino acid production. When mitochondrial metabolism is excessive, reactive oxygen species (ROS) from the mitochondria can feedback to inhibit PKM2 activity. Acetylation of PKM2, dependent on acetyl-CoA availability, may also promote PKM2 degradation and further contribute to increased flux through anabolic synthesis pathways branching off glycolysis.
Paper: Metabolic Reprogramming: A Cancer Hallmark Even Warburg Did Not Anticipate. Patrick S. Ward, et al. Cancer Cell. ;21(3):297-308. PMC3311998, F4
Pathway figure: Metabolic Reprogramming: A Cancer Hallmark Even Warburg Did Not Anticipate
